Pathway figure: Using microRNAs Networks to Understand Pancreatic Cancer—A Literature Review
Paper: Using microRNAs Networks to Understand Pancreatic Cancer—A Literature Review. Oskar Przybyszewski, et al. Biomedicines. 2024 Aug;12(8). PMC11351910, F9
Text mining of the figure suggests these Homo sapiens genes: TNFSF10, FASLG, TNFRSF1A, TNFRSF1B, TNFRSF10A, TNFRSF10B, TNFRSF10C, TNFRSF10D, FAS, FASN, BCL2, BAX, CASP1, CASP2, CASP4, CASP5, CASP6, CASP8, CASP9, CASP10, CASP12, CASP14, CASP3, CASP7, BID, TP53, TP63, TP73, DECR1, ATP8A2, APAF1

Caption: The internal and external apoptosis pathways
